Relations of Homo sapiens CHST14 in Recon X, through Pathway Commons
Pathway Commons derived these pairs by rule from the database's reactions. Any PMIDs belong to those reactions, and may not test the pair.

CHST14 catalyses a step that follows the step catalysed by CHPF [PMID 1147079, 10722746, 10781601, 11056388, 11514575, 11788602 and 8 more]; CHSY1 [PMID 1147079, 10722746, 10781601, 11056388, 11514575, 11788602 and 8 more]; CHSY3 [PMID 1147079, 10722746, 10781601, 11056388, 11514575, 11788602 and 8 more]; CSGALNACT1 [PMID 1147079, 10722746, 10781601, 11056388, 11514575, 11788602 and 8 more]; CSGALNACT2 [PMID 1147079, 10722746, 10781601, 11056388, 11514575, 11788602 and 8 more]; SLC35B2 [PMID 1147079, 8619989, 10722746, 10781601, 11056388, 11470797 and 8 more].
CHST14 catalyses a step that precedes the step catalysed by CHPF [PMID 1147079, 10722746, 10781601, 11056388, 11514575, 12080076 and 6 more]; CHPF2 [PMID 1147079, 10722746, 10781601, 11056388, 11514575, 12080076 and 6 more]; CHST7 [PMID 1147079, 9883891, 10722746, 10781596, 10781601, 10913333 and 5 more]; CHSY1 [PMID 1147079, 10722746, 10781601, 11056388, 11514575, 12080076 and 6 more]; CHSY3 [PMID 1147079, 10722746, 10781601, 11056388, 11514575, 12080076 and 6 more]; UST [PMID 1147079, 10187838, 10722746, 10781601, 11056388, 12080076 and 2 more].
CHST14 controls consumption of 3'-phosphonato-5'-adenylyl sulfate(4-) [PMID 1147079, 10722746, 10781601, 11056388, 11470797, 12080076 and 5 more].
CHST14 controls production of adenosine 3',5'-bismonophosphate(4-) [PMID 1147079, 10722746, 10781601, 11056388, 11470797, 12080076 and 3 more]; chondroitin sulfate E (GalNAc4,6diS-GlcA), precursor 5a [PMID 1147079, 10722746, 10781601, 11056388, 12080076, 12512856 and 1 more].